Signaling organelles of the innate immune system
Signaling organelles of the innate immune system. Jonathan Kagan. Cell. ;151(6):1168-1178. PMC3523748, Figure 2

Illustrated is a typical mammalian macrophage that harbors innate immune receptors in specific subcellular locations. The subcellular sites indicated are the sites of receptor residence after microbe-induced receptor transport. The legend indicates the type of signaling pathway activated from each location. Note in most cases, the sites of receptor signaling differ from the sites of microbial detection, as illustrated in . At the plasma membrane rafts are bacterial sensing TLRs such as TLRs 1, 2, 4, 5, and 6. Within early endosomes is TLR4. The virus sensing TLRs 3, 7, 8, 9 and 13 may signal from late endosomes and lysosomes-related organelles, although this has been only formally demonstrated for TLR9. The RLRs RIG-I and MDA5 signal from mitochondria and peroxisomes that are docked at the MAM. Note, that some of the receptors indicated in are not illustrated here, because not enough information is available to define their sites of signaling.

Possible Homo sapiens genes, matched automatically to the figure's text: SGCG, IL1R1, TLR4
